Reaction: 1,2-Diacyl-sn-glycerol(18:2(9Z,12Z)/20:5(5Z,8Z,11Z,14Z,17Z)) (MNXM1091559) + CDP-ethanolamine (MNXM1103456) = Phosphatidylethanolamine(18:2(9Z,12Z)/20:5(5Z,8Z,11Z,14Z,17Z)) (MNXM1093896) + CMP (MNXM1103302)
Not balanced or not checked.

The same reaction in each source database:
- BiGG: CMP C9H12N3O8P + H+ + Phosphatidylethanolamine(18:2(9Z,12Z)/20:5(5Z,8Z,11Z,14Z,17Z)) = CDPethanolamine C11H19N4O11P2 + 1,2-Diacyl-sn-glycerol(18:2(9Z,12Z)/20:5(5Z,8Z,11Z,14Z,17Z))

Names: CDP-ethanolamine: diacylglycerol ethanolamine phosphotransferase (18:2(9Z,12Z)/20:5(5Z,8Z,11Z,14Z,17Z))

Source identifiers: BiGG ETHAPT_LNA_EPA_c
MetaNetX MNXR156234
